Protein: IRF5 (interferon regulatory factor 5)
Organism: Homo sapiens
Source: PhosphoSitePlus regulatory sites
Protein type: DNA-binding; Transcription factor
UniProt: Q13568

Modified sites with a known effect (9):
- S158 phosphorylation: QRMLPSLsLTEDVKW | function: intracellular localization | process: apoptosis, induced | note: nuclear localization- S158 requires an activator, while S435 and S446 do not. | PMID 22412986
- Y313 phosphorylation: PSDKQRFyTNQLLDV | domain IRF-3 | function: molecular association, regulation; ubiquitination | process: transcription, inhibited | protein binding: LYN (induced) | note: inhibition of IRF5 activation by Lyn requires their physical Interaction, Lyn inhibits IRF5 ubiquitination and phosphorylation by protecting IRF5 from each of PTM enzymes | PMID 27521268
- Y335 phosphorylation: QLQGQDLyAIRLCQC | domain IRF-3 | function: molecular association, regulation; ubiquitination | process: transcription, inhibited | protein binding: LYN (induced) | note: inhibition of IRF5 activation by Lyn requires their physical Interaction, Lyn inhibits IRF5 ubiquitination and phosphorylation by protecting IRF5 from each of PTM enzymes | PMID 27521268
- K411 ubiquitylation: PDRKPREkKLITVQV | domain IRF-3 | function: molecular association, regulation; ubiquitination; intracellular localization | process: transcription, induced; transcription, inhibited | protein binding: LYN (induced) | note: pro-inflammatory cytokine gene transcription; nuclear translocation; inhibition of IRF5 activation by Lyn requires their physical Interaction, Lyn inhibits IRF5 ubiquitination and phosphorylation by protecting IRF5 from each of PTM enzymes | PMID 18824541; 27521268
- K412 ubiquitylation: DRKPREKkLITVQVV | domain IRF-3 | function: molecular association, regulation; ubiquitination; intracellular localization | process: transcription, induced; transcription, inhibited | protein binding: LYN (induced) | note: pro-inflammatory cytokine gene transcription; nuclear translocation; inhibition of IRF5 activation by Lyn requires their physical Interaction, Lyn inhibits IRF5 ubiquitination and phosphorylation by protecting IRF5 from each of PTM enzymes | PMID 18824541; 27521268
- S435 phosphorylation: EMFSGELsWSADSIR | function: activity, induced; intracellular localization | process: apoptosis, induced; transcription, induced | PMID 18836453; 22412986
- S437 phosphorylation: FSGELSWsADSIRLQ | function: activity, induced | process: transcription, induced | PMID 12138184; 18836453
- S440 phosphorylation: ELSWSADsIRLQISN | function: activity, induced; molecular association, regulation | process: transcription, induced | protein binding: CBP (induced) | PMID 12138184; 18836453
- S446 phosphorylation: DSIRLQIsNPDLKDR | function: protein stabilization; molecular association, regulation; intracellular localization | process: apoptosis, induced; transcription, induced | protein binding: CBP (induced) | PMID 18836453; 22412986; 25326418
